References for The Synthetic Anion Receptor Ion Transporter (SARIT) Family (TC 2.B.136)

Rather, I.A., M. Ahmad, P. Talukdar, and R. Ali. (2024). Probing and evaluating transmembrane chloride ion transport in double walled trifluorophenyl/phthalimide extended calix[4]pyrrole-based supramolecular receptors. J Mater Chem B 12: 5950-5956.